1,2-dihexadecanoyl-sn-glycero-3-phosphocholine + H2O = 1-hexadecanoyl-sn-glycero-3-phosphocholine + hexadecanoate + H(+)
Rhea reaction RHEA:41223

Left side:
- 1,2-dihexadecanoyl-sn-glycero-3-phosphocholine: CHEBI:72999; formula C40H80NO8P, charge 0; SMILES CCCCCCCCCCCCCCCC(=O)OC[C@H](COP(=O)([O-])OCC[N+](C)(C)C)OC(=O)CCCCCCCCCCCCCCC
- H2O [water]: CHEBI:15377; formula H2O, charge 0; SMILES O
Right side:
- 1-hexadecanoyl-sn-glycero-3-phosphocholine: CHEBI:72998; formula C24H50NO7P, charge 0; SMILES CCCCCCCCCCCCCCCC(=O)OC[C@@H](O)COP(=O)([O-])OCC[N+](C)(C)C
- hexadecanoate: CHEBI:7896; formula C16H31O2, charge -1; SMILES CCCCCCCCCCCCCCCC(=O)[O-]
- H(+) [hydron]: CHEBI:15378; formula H, charge 1; SMILES [H+]
Reaction SMILES (left to right): CCCCCCCCCCCCCCCC(=O)OC[C@H](COP(=O)([O-])OCC[N+](C)(C)C)OC(=O)CCCCCCCCCCCCCCC.[H]O[H]>>CCCCCCCCCCCCCCCC(=O)OC[C@@H](O)COP(=O)([O-])OCC[N+](C)(C)C.CCCCCCCCCCCCCCCC(=O)[O-].[H+]
Status: approved, chemically balanced.
Gene Ontology function: GO:0004623 A2-type glycerophospholipase activity
Specific form of: a 1,2-diacyl-sn-glycero-3-phosphocholine + H2O = a 1-acyl-sn-glycero-3-phosphocholine + a fatty acid + H(+) (RHEA:15801); 1,2-dihexadecanoyl-sn-glycero-3-phosphocholine + H2O = hexadecanoyl-sn-glycero-3-phosphocholine + hexadecanoate + H(+) (RHEA:41384)

Enzymes curated in Swiss-Prot (66 proteins, 21 organisms):
- Caenorhabditis elegans: ipla-1, Intracellular phospholipase A1 (G5EEM9; physiological direction left-to-right; experimental; PMID:23007400)
- Cricetulus griseus (Chinese hamster) (Cricetulus barabensis griseus): PLA2G6, 85/88 kDa calcium-independent phospholipase A2 (A0A3L7I2I8; physiological direction left-to-right; experimental; PMID:9079687)
- Homo sapiens (Human): PLA2G10, Group 10 secretory phospholipase A2 (O15496; physiological direction left-to-right; experimental; PMID:12359733); PLA2G6, 85/88 kDa calcium-independent phospholipase A2 (O60733; physiological direction left-to-right; by similarity); PLA2G1B, Phospholipase A2 (P04054; physiological direction left-to-right; by similarity); PLA2G2A, Phospholipase A2, membrane associated (P14555; physiological direction left-to-right; experimental; PMID:10455175, PMID:10681567); PRDX6, Peroxiredoxin-6 (P30041; physiological direction left-to-right; experimental; PMID:26830860); PLAAT3, Phospholipase A and acyltransferase 3 (P53816; physiological direction left-to-right; experimental; PMID:19615464); PLB1, Phospholipase B1, membrane-associated (Q6P1J6; physiological direction left-to-right; by similarity); PLA2G15, Lysosomal phospholipase A and acyltransferase (Q8NCC3; physiological direction left-to-right; by similarity); PLAAT1, Phospholipase A and acyltransferase 1 (Q9HDD0; physiological direction left-to-right; experimental; PMID:21880860); PLAAT2, Phospholipase A and acyltransferase 2 (Q9NWW9; physiological direction left-to-right; experimental; PMID:19615464); PLA2G2E, Group IIE secretory phospholipase A2 (Q9NZK7; physiological direction left-to-right; experimental; PMID:10681567); PLAAT4, Phospholipase A and acyltransferase 4 (Q9UL19; physiological direction left-to-right; experimental; PMID:19615464); PLA2G2D, Group IID secretory phospholipase A2 (Q9UNK4; physiological direction left-to-right; experimental; PMID:10455175); PLA2G4C, Cytosolic phospholipase A2 gamma (Q9UP65; physiological direction left-to-right; experimental; PMID:9705332)
- Mus musculus (Mouse): Prdx6, Peroxiredoxin-6 (O08709; physiological direction left-to-right; by similarity); Pla2g2a, Phospholipase A2, membrane associated (P31482; physiological direction left-to-right; by similarity); Pla2g6, 85/88 kDa calcium-independent phospholipase A2 (P97819; physiological direction left-to-right; by similarity); Plb1, Phospholipase B1, membrane-associated (Q3TTY0; physiological direction left-to-right; by similarity); Pla2g4c, Cytosolic phospholipase A2 gamma (Q64GA5; physiological direction left-to-right; by similarity); Plaat3, Phospholipase A and acyltransferase 3 (Q8R3U1; physiological direction left-to-right; experimental; PMID:18614531); Pla2g15, Lysosomal phospholipase A and acyltransferase (Q8VEB4; physiological direction left-to-right; by similarity); Pla2g2e, Group IIE secretory phospholipase A2 (Q9QUL3; physiological direction left-to-right; experimental; PMID:10531313); Pla2g10, Group 10 secretory phospholipase A2 (Q9QXX3; physiological direction left-to-right; experimental; PMID:10531313, PMID:12359733); Plaat1, Phospholipase A and acyltransferase 1 (Q9QZU4; physiological direction left-to-right; by similarity); Pla2g2d, Group IID secretory phospholipase A2 (Q9WVF6; physiological direction left-to-right; experimental; PMID:10531313); Pla2g1b, Phospholipase A2 (Q9Z0Y2; physiological direction left-to-right; by similarity)
- Mycobacterium tuberculosis (strain ATCC 25618 / H37Rv): cut4, Phospholipase Culp4 (O06319; physiological direction left-to-right; experimental; PMID:20103719); cut6, Carboxylesterase/lipase Culp6 (O53581; physiological direction left-to-right; experimental; PMID:19169353)
- Plasmodium falciparum (isolate NF54): PATPL1, Patatin-like phospholipase 1 (W7K139; experimental; PMID:31413195)
- Rattus norvegicus (Rat): Plaat1, Phospholipase A and acyltransferase 1 (D2KX21; physiological direction left-to-right; by similarity); Prdx6, Peroxiredoxin-6 (O35244; physiological direction left-to-right; by similarity); Plb1, Phospholipase B1, membrane-associated (O54728; physiological direction left-to-right; experimental; PMID:9442064); Pla2g1b, Phospholipase A2 (P04055; physiological direction left-to-right; experimental; PMID:17158102); Pla2g2a, Phospholipase A2, membrane associated (P14423; physiological direction left-to-right; by similarity); Plaat3, Phospholipase A and acyltransferase 3 (P53817; physiological direction left-to-right; experimental; PMID:19047760); Pla2g6, 85/88 kDa calcium-independent phospholipase A2 (P97570; physiological direction left-to-right; by similarity); Pla2g15, Lysosomal phospholipase A and acyltransferase (Q675A5; physiological direction left-to-right; experimental; PMID:15294901); Pla2g10, Group 10 secretory phospholipase A2 (Q9QZT3; physiological direction left-to-right; by similarity)
- Saccharomyces cerevisiae (strain ATCC 204508 / S288c) (Baker's yeast): TGL4, Triacylglycerol lipase 4 (P36165; physiological direction left-to-right; experimental; PMID:20332534); PLB1, Lysophospholipase 1 (P39105; physiological direction left-to-right; experimental; PMID:10231538, PMID:8051052); PLB2, Lysophospholipase 2 (Q03674; physiological direction left-to-right; experimental; PMID:10231538)
- Bos taurus (Bovine): PRDX6, Peroxiredoxin-6 (O77834; physiological direction left-to-right; by similarity); PLA2G1B, Phospholipase A2 (P00593; physiological direction left-to-right; by similarity); PLA2G2A, Phospholipase A2, membrane associated (Q56JZ2; physiological direction left-to-right; by similarity); PLA2G15, Lysosomal phospholipase A and acyltransferase (Q8WMP9; physiological direction left-to-right; by similarity)
- Canis lupus familiaris (Dog) (Canis familiaris): PLA2G1B, Phospholipase A2 (P06596; physiological direction left-to-right; by similarity); PLA2G15, Lysosomal phospholipase A and acyltransferase (Q6XPZ3; physiological direction left-to-right; by similarity)
- Cavia porcellus (Guinea pig): PLB1, Phospholipase B1, membrane-associated (O70320; physiological direction left-to-right; by similarity); PLA2G1B, Phospholipase A2 (P43434; physiological direction left-to-right; by similarity); PLA2G2A, Phospholipase A2, membrane associated (P47711; physiological direction left-to-right; by similarity)
- Danio rerio (Zebrafish) (Brachydanio rerio): plaat1, Phospholipase A and acyltransferase 1 (A0A0R4IY06; physiological direction left-to-right; by similarity)
- Equus caballus (Horse): PLA2G1B, Phospholipase A2 (P00594; physiological direction left-to-right; by similarity)
- Gallus gallus (Chicken): PRDX6, Peroxiredoxin-6 (Q5ZJF4; physiological direction left-to-right; by similarity)
- Macaca fascicularis (Crab-eating macaque) (Cynomolgus monkey): PRDX6, Peroxiredoxin-6 (Q2PFL9; physiological direction left-to-right; by similarity)
- Mesocricetus auratus (Golden hamster): PRDX6, Peroxiredoxin-6 (P86215; physiological direction left-to-right; by similarity)
- Monodelphis domestica (Gray short-tailed opossum): PLB1, Phospholipase B1, membrane-associated (Q06HQ7; physiological direction left-to-right; by similarity)
- Oryctolagus cuniculus (Rabbit): PLA2G2A, Phospholipase A2, membrane associated (P14422; physiological direction left-to-right; by similarity); PLB1, Phospholipase B1, membrane-associated (Q05017; physiological direction left-to-right; by similarity); PLA2G1B, Phospholipase A2 (Q7M334; physiological direction left-to-right; by similarity)
- Ovis aries (Sheep): PLA2G1B, Phospholipase A2 (P14419; physiological direction left-to-right; by similarity)
- Pongo abelii (Sumatran orangutan) (Pongo pygmaeus abelii): PLAAT3, Phospholipase A and acyltransferase 3 (Q5R611; physiological direction left-to-right; by similarity); PRDX6, Peroxiredoxin-6 (Q5R7E0; physiological direction left-to-right; by similarity)
- Sus scrofa (Pig): PLA2G1B, Phospholipase A2, major isoenzyme (P00592; physiological direction left-to-right; by similarity); PRDX6, Peroxiredoxin-6 (Q9TSX9; physiological direction left-to-right; by similarity)

Literature: PMID:15294901, PMID:18614531, PMID:21880860, PMID:9442064, PMID:19169353, PMID:19615464, PMID:10681567, PMID:20332534, PMID:9079687, PMID:20103719, PMID:17158102, PMID:19047760, PMID:10455175, PMID:26830860, PMID:8051052
